L-1-piperideine-6-carboxylate + NAD(+) + 2 H2O = L-2-aminoadipate + NADH + H(+)
Rhea reaction RHEA:49476

Left side:
- L-1-piperideine-6-carboxylate [(S)-1-piperideine-6-carboxylate]: CHEBI:58769; formula C6H8NO2, charge -1; SMILES O=C([O-])[C@@H]1CCCC=N1
- NAD(+) [NAD(1−)]: CHEBI:57540; formula C21H26N7O14P2, charge -1; SMILES NC(=O)c1ccc[n+]([C@@H]2O[C@H](COP(=O)([O-])OP(=O)([O-])OC[C@H]3O[C@@H](n4cnc5c(N)ncnc54)[C@H](O)[C@@H]3O)[C@@H](O)[C@H]2O)c1
- 2 x H2O [water]: CHEBI:15377; formula H2O, charge 0; SMILES O
Right side:
- L-2-aminoadipate [L-2-aminoadipate(1−)]: CHEBI:58672; formula C6H10NO4, charge -1; SMILES [NH3+][C@@H](CCCC(=O)[O-])C(=O)[O-]
- NADH [NADH(2−)]: CHEBI:57945; formula C21H27N7O14P2, charge -2; SMILES NC(=O)C1=CN([C@@H]2O[C@H](COP(=O)([O-])OP(=O)([O-])OC[C@H]3O[C@@H](n4cnc5c(N)ncnc54)[C@H](O)[C@@H]3O)[C@@H](O)[C@H]2O)C=CC1
- H(+) [hydron]: CHEBI:15378; formula H, charge 1; SMILES [H+]
Reaction SMILES (left to right): [H][C@@]1(C(=O)[O-])CCCC=N1.NC(=O)C1=CC=C[N+]([C@@H]2O[C@H](COP(=O)([O-])OP(=O)([O-])OC[C@H]3O[C@@H](N4C=NC5=C4N=CN=C5N)[C@H](O)[C@@H]3O)[C@@H](O)[C@H]2O)=C1.[H]O[H].[H]O[H]>>[NH3+][C@@H](CCCC(=O)[O-])C(=O)[O-].NC(=O)C1=CN([C@@H]2O[C@H](COP(=O)([O-])OP(=O)([O-])OC[C@H]3O[C@@H](N4C=NC5=C4N=CN=C5N)[C@H](O)[C@@H]3O)[C@@H](O)[C@H]2O)C=CC1.[H+]
Status: approved, chemically balanced.
Cross-references: MetaCyc RXN-10855; MetaCyc RXN-8162; KEGG R11231
Comment: RHEA:49476 part of RHEA:12308

Literature: PMID:4285660, PMID:9355735, PMID:11098140
